A lipid-related gene of Saccharomyces cerevisiae S288c (LIPID MAPS Proteome Database).

EC Number: 2.3.1.7
Catalytic Activity: Acetyl-CoA + carnitine = CoA + O- acetylcarnitine.
Function: Involved in the transfer of acetyl-CoA into mitochondria. May also be involved in the metabolism of acetate and of ethanol.
Induction: By ethanol and by acetate. Repressed by glucose, and to a lesser extent, by galactose. Derepressed by glycerol.
Similarity: Belongs to the carnitine/choline acetyltransferase family. {ECO:0000305}.
Subcellular Location: Mitochondrion inner membrane; Peripheral membrane protein; Intermembrane side.
KEGG pathways: Peroxisome
BioCyc pathways: carnitine shuttle
Reactome pathways: Import of palmitoyl-CoA into the mitochondrial matrix; PPARA activates gene expression
GO function: carnitine O-acetyltransferase activity (ISS)
GO process: alcohol metabolic process (IGI); carnitine metabolic process (IMP); fatty acid metabolic process (IEA); transport (IEA)
GO component: mitochondrial inner membrane (IEA); mitochondrion (IDA)
Domains: Acyltransferase ChoActase/COT/CPT

The entry described above is YAT1, carnitine O-acetyltransferase YAT1 (Saccharomyces cerevisiae S288c).